Organism: Homo sapiens
Source: Phospho.ELM

Substrates and sites (1):
- SGK1 (serum/glucocorticoid regulated kinase 1): S377 KITPPFNPNVSGPNDLRHFDP; S422 KEAAEAFLGFSYAPPTDSFL; PMID 12023960

Kinase or kinase group: NEK6 (NIMA related kinase 6)
